Text mining of the figure suggests these Homo sapiens genes: HK2, ACLY, RET, C2, C3, IL1B

Caption: Cellular metabolic pathways driving mononuclear phagocyte inflammatory vs. resolution phenotype. Glucose is essential for both inflammatory and resolution macrophage phenotypes. In inflammatory macrophages, glucose is largely processed to yield lactate via aerobic glycolysis. Another major pathway in M1 spectrum macrophages is conversion to ribose-5P via the pentose phosphate pathway (PPP) for synthesis of nucleotides and NADPH, which supports nitric oxide (NO), reactive oxygen species (ROS), and IL-1β production. In resolution macrophages, the major fate of glucose is the TCA/Krebs cycle via pyruvate dehydrogenase (PDH)-catalyzed conversion of pyruvate to AcetylCoA (AcCoA). The TCA cycle in resolution macrophages is also fed by fatty acids (FA) via the ATP-citrate lyase (Acly) enzyme and promotes forward electron transport chain (ETC), from C1 to CIV, for ATP generation. In contrast, while some glucose enters the mitochondria in inflammatory macrophages, where it is converted to citrate, the TCA cycle is broken, with stops at the isocitrate dehydrogenase (IDH) and succinate dehydrogenase (SHD) steps. Citrate accumulation results in itaconate production, which inhibits SDH, and also promotes prostaglandin (PG), lipid and FA synthesis. In inflammatory macrophages, these blocks promote reverse electron transport chain (RET) from CII to CI. GLUT1, glucose transporter 1/SLC2A1; HK2, hexokinase 2; Glucose-6P, glucose-6-phosphate; LDH, lactose dehydrogenase; PHK1, pyruvate dehydrogenase kinase 1; AcCoa, acetyl coenzyme A; TCA, tricarboxylic acid/Krebs cycle; a-KG, a-ketoglutarate; CI-IV, ETC complexes I–IV, SDH, succinate dehydrogenase; OAA, oxaloacetate; e-, electrons; RET, reverse electron transport chain; iNOS, inducible nitric oxide synthase; HIF-1α, hypoxia inducible factor-1α. Enzymes are indicated by bold font.
Paper: Molecular Mechanisms Modulating the Phenotype of Macrophages and Microglia. Stephanie A. Amici, et al. Front Immunol. 2017;8:1520. PMC5686097, Figure 2
Pathway figure: Cellular metabolic pathways driving mononuclear phagocyte inflammatory vs
